A KEGG ortholog group

Functional classification
* KEGG Orthology (KO) > Brite Hierarchies > Protein families: signaling and cellular processes > Secretion system
* Secretion system > Type II secretion system > Type IVa pilus homolog protein

This ortholog is pilus assembly protein HofM.
KEGG ortholog K12288
Symbol: hofM

Genes in model organisms
* Escherichia coli K-12 MG1655: hofM

References
* Palchevskiy V and Finkel SE. Escherichia coli competence gene homologs are essential for competitive fitness and the use of DNA as a nutrient. J Bacteriol 188:3902-10 (2006) doi:10.1128/JB.01974-05
